Organism: Homo sapiens
Type: enzyme
EC: 6.1.1.4
Location: Mitochondrion matrix
General function: Involved in nucleotide binding
Domains: Anticodon_1 (PF08264), tRNA-synt_1 (PF00133)

Reactions:
reaction R03657 (experimental data)

Associated metabolites:
L-Leucine; Cer(d18:1/16:0); Adenosine monophosphate; Pyrophosphate; Adenosine triphosphate; Phosphate

Pathways:
Aminoacyl-tRNA biosynthesis (map00970)

Gene Ontology:
Biological process: regulation of translational fidelity; tRNA aminoacylation for protein translation; leucyl-tRNA aminoacylation
Cellular component: mitochondrial matrix
Component: cell part; intracellular part; cytoplasm
Function: binding; nucleotide binding; catalytic activity; nucleoside binding; purine nucleoside binding; adenyl nucleotide binding; adenyl ribonucleotide binding; atp binding; ligase activity; ligase activity, forming carbon-oxygen bonds; ligase activity, forming aminoacyl-trna and related compounds; aminoacyl-trna ligase activity; leucine-trna ligase activity
Molecular function: ATP binding; aminoacyl-tRNA editing activity; leucine-tRNA ligase activity
Process: metabolic process; biosynthetic process; macromolecule metabolic process; cellular macromolecule metabolic process; rna metabolic process; ncrna metabolic process; trna metabolic process; trna aminoacylation; trna aminoacylation for protein translation; macromolecule biosynthetic process; cellular macromolecule biosynthetic process; translation; leucyl-trna aminoacylation

References:
PMID 15489334, PMID 19608861, PMID 7584026

Protein: Probable leucine--tRNA ligase, mitochondrial (gene LARS2, UniProt Q15031, HMDBP00596, locus 3p21.3); also called LeuRS, Leucine--tRNA ligase, Leucyl-tRNA synthetase